nuclear fusion protein
KEGG ortholog K11243
Symbol: FUS1

[Pathways]
MAPK signaling pathway - yeast (map04011)

[Genes in model organisms]
Saccharomyces cerevisiae (budding yeast): FUS1

[References]
Nelson B et al. Fus1p interacts with components of the Hog1p mitogen-activated protein kinase and Cdc42p morphogenesis signaling pathways to control cell fusion during yeast mating. Genetics 166:67-77 (2004) doi:10.1534/genetics.166.1.67
